Reactions and enzymes of one metabolic pathway
1. (8Z,11Z,14Z)-icosa-8,11,14-trienoyl-CoA + 2 ferrocytochrome b5 + O2 + 2 H+ = arachidonoyl-CoA + 2 ferricytochrome b5 + 2 H2O
   enzyme: acyl-CoA (8-3)-desaturase (EC 1.14.19.44) [Homo sapiens FADS1; Mus musculus Fads1]
   note: natural substrates, protein
   ids: MetaCyc RXN-16064; BRENDA BR51508,BS433635
2. malonyl-CoA + gamma-linolenoyl-CoA + H+ = 3-oxodihomo gamma-linolenoyl-CoA + coenzyme A + CO2
   enzyme:  (EC 2.3.1)
   note: natural substrates
   ids: MetaCyc RXN-12777
3. 3-oxodihomo gamma-linolenoyl-CoA + NADPH + H+ = (3R)-hydroxydihomo gamma-linolenoyl-CoA + NADP+
   enzyme: very-long-chain 3-oxoacyl-CoA reductase (EC 1.1.1.330) [Homo sapiens HSD17B12; Mus musculus Hsd17b12; Saccharomyces cerevisiae S288C IFA38; Arabidopsis thaliana KCR1]
   note: natural substrates
   ids: MetaCyc RXN-12968
4. 3-oxodihomo gamma-linolenoyl-CoA + NADH + H+ = (3R)-hydroxydihomo gamma-linolenoyl-CoA + NAD+
   enzyme: very-long-chain 3-oxoacyl-CoA reductase (EC 1.1.1.330) [Homo sapiens HSD17B12; Mus musculus Hsd17b12; Saccharomyces cerevisiae S288C IFA38; Arabidopsis thaliana KCR1]
   note: natural substrates
   ids: MetaCyc RXN-12968_WOP
5. (3R)-hydroxydihomo gamma-linolenoyl-CoA = (2E,8Z,11Z,14Z)-icosatetraenoyl-CoA + H2O
   enzyme: very-long-chain (3R)-3-hydroxyacyl-CoA dehydratase (EC 4.2.1.134) [Homo sapiens HACD1, HACD2, HACD3, HACD4; Mus musculus Hacd1, Hacd2, Hacd3, Hacd4; Saccharomyces cerevisiae S288C PHS1; Arabidopsis thaliana PAS2]
   note: natural substrates
   ids: MetaCyc RXN-12969
6. (2E,8Z,11Z,14Z)-icosatetraenoyl-CoA + NADH + H+ = dihomo gamma-linolenoyl-CoA + NAD+
   enzyme: very-long-chain enoyl-CoA reductase (EC 1.3.1.93) [Homo sapiens TECR; Mus musculus Tecr; Saccharomyces cerevisiae S288C TSC13; Arabidopsis thaliana ECR]
   note: natural substrates
   ids: MetaCyc RXN-12971
Gene names in square brackets are Swiss-Prot proteins with that EC number.

Pathway: arachidonate biosynthesis III (6-desaturase, mammals) (MetaCyc pathway; reactions matched in BKMS-react)